SynGO synapse annotation of Nrgn
Organism: Rattus norvegicus
Type: Gene Ontology causal activity model
Rationale: Figure 4 Legend: -Literal: "Within puncta of the neuropil, RC3-1 and RC3-5 antisera revealed immunolabeling mainly in dendritic spines (S) forming asymmetrical synaptic junctions with axonal terminals (AT) (C and D)." Results section: "Ultrastructure of RC3 Neurons." -Literal: "In puncta, RC3 [neurogranin, nrgn] immunolabeling was observed principally in dendritic shafts and dendritic spines. Dendritic shafts and spine necks contained slight traces of RC3. In contrast, RC3-containing spine heads were the most frequent immunolabeled profiles and had the heaviest deposits of label in all cases (Fig. 4 C and D).. Experimental description: Methods section: -Literal: "Morphological analyses identified RC3 [neurogranin, nrgn] in fixed tissue sections (14). Ten adult rats were anesthetized with sodium pentobarbital..."
Gene products: Nrgn

Annotated activities:
1. activity of Nrgn [electron microscopy, immunodetection assay: PMID 1528865]
   occurs in: postsynapse (part of glutamatergic synapse (part of striatum)) [PMID 1528865]